Candidate Homo sapiens genes, from OCR of the figure and alias matching: FAS, STAT3, CGAS, NLRP3, TBK1, IRF3

Caption: A diagrammatic overview of key pathways involved in ALD. This illustration outlines the principal signaling pathways activated during the progression of ALD. Chronic alcohol consumption disrupts the gut–liver axis, facilitates the translocation of endotoxins (e.g., LPS), and activates liver-resident immune cells, such as Kupffer cells, via TLR signaling. This activation subsequently triggers downstream signaling cascades, including the NF-κB, MAPK, and JAK-STAT pathways, leading to enhanced production of pro-inflammatory cytokines, increased oxidative stress, and sustained hepatic injury. Abbreviations: ADH, alcohol dehydrogenase; ALDH, aldehyde dehydrogenase; AMPK, AMP-activated protein kinase; SREBP-1c, sterol regulatory element-binding protein 1c; PPAR-γ, peroxisome proliferator-activated receptor gamma; FAS, fatty acid synthase; ACC, acetyl-CoA carboxylase; LDL-Chl, low density lipoprotein cholesterol; HDL-Chl, high density lipoprotein cholesterol. ↓: Downregulation; ↑: Upregulation
Paper: Phytochemicals Targeting Inflammatory Pathways in Alcohol-Induced Liver Disease: A Mechanistic Review. Swati Tirunal Achary, et al. Pharmaceuticals (Basel). 2025 May;18(5). PMC12115344, F1
Pathway figure: Diagrammatic overview of key pathways involved in ALD
